Disease: Noonan syndrome and related disorders
KEGG disease H00523
Category: Congenital malformation

Noonan syndrome comprises genetically heterogeneous disorders that usually include postnatally reduced growth, distinctive facial dysmorphic features, and congenital heart defects and related disorders show considerable overlapping phenotypes with Noonan syndrome. These disorders are caused by germline mutations in genes that encode components or regulators of the Ras/MAPK pathway, and are called RASopathies.

Genes
(NS1/LPRD1) PTPN11 (protein tyrosine phosphatase non-receptor type 11)
(NS3/CFC2) KRAS (KRAS proto-oncogene, GTPase)
(NS4) SOS1 (SOS Ras/Rac guanine nucleotide exchange factor 1)
(NS5/LPRD2) RAF1 (Raf-1 proto-oncogene, serine/threonine kinase)
(NS6) NRAS (NRAS proto-oncogene, GTPase)
(NS7/LPRD3/CFC1) BRAF (B-Raf proto-oncogene, serine/threonine kinase)
(NS8) RIT1 (Ras like without CAAX 1)
(NS9) SOS2 (SOS Ras/Rho guanine nucleotide exchange factor 2)
(NS10) LZTR1 (leucine zipper like post translational regulator 1)
(CFC3) MAP2K1 (mitogen-activated protein kinase kinase 1)
(CFC4) MAP2K2 (mitogen-activated protein kinase kinase 2)
(CS) HRAS (HRas proto-oncogene, GTPase)
(NFNS) NF1 (neurofibromin 1)
(NSLH1) SHOC2 (SHOC2 leucine rich repeat scaffold protein)
(NSLH2) PPP1CB (protein phosphatase 1 catalytic subunit beta)
(CBL) CBL (Cbl proto-oncogene)

Pathways
Ras signaling pathway (hsa04014)
MAPK signaling pathway (hsa04010)
Insulin signaling pathway (hsa04910)
EGFR tyrosine kinase inhibitor resistance (hsa01521)
ErbB signaling pathway (hsa04012)
Natural killer cell mediated cytotoxicity (hsa04650)
Regulation of actin cytoskeleton (hsa04810)

Networks
MAPK signaling (nt06526)

Subgroups
Noonan syndrome (NS)
Leopard syndrome (LPRD)
Cardiofaciocutaneous syndrome (CFCS)
Costello syndrome (CS)
Neurofibromatosis-Noonan syndrome (NFNS)
Noonan-like syndrome with loose anagen hair (NSLH)
CBL syndrome (CBL)

Classification
Human diseases in ICD-11 classification > 20 Developmental anomalies > Multiple developmental anomalies or syndromes > LD2F  Syndromes with multiple structural anomalies, without predominant body system involvement
Pathway-based classification of diseases > Signal transduction > nt06526  MAPK signaling

Cross-references
ICD-11: LD2F.1Y
MeSH: D009634 D044542 D056685
OMIM: 163950 151100 611553 611554 115150 218040 601321 607721 613563

References
Tartaglia M et al. Noonan syndrome and clinically related disorders. Best Pract Res Clin Endocrinol Metab 25:161-79 (2011) doi:10.1016/j.beem.2010.09.002
Tassabehji M et al. Tandem duplication within a neurofibromatosis type 1 (NF1) gene exon in a family with features of Watson syndrome and Noonan syndrome. Am J Hum Genet 53:90-5 (1993) PMID:8317503
Aoki Y et al. Gain-of-function mutations in RIT1 cause Noonan syndrome, a RAS/MAPK pathway syndrome. Am J Hum Genet 93:173-80 (2013) doi:10.1016/j.ajhg.2013.05.021
Rauen KA. The RASopathies. Annu Rev Genomics Hum Genet 14:355-69 (2013) doi:10.1146/annurev-genom-091212-153523
Roberts AE et al. Noonan syndrome. Lancet 381:333-42 (2013) doi:10.1016/S0140-6736(12)61023-X
